# rho-TIA
Type: peptide

Targets:
1. α1A-adrenoceptor [Adra1a] (allosteric modulator, negative; pKi 5.0; rat; PMID 12824165)
2. α1B-adrenoceptor [Adra1b] (allosteric modulator, negative; pIC50 9.1; rat; PMID 15680270)
3. α1B-adrenoceptor [ADRA1B] (antagonist; pKi 8.4; human; PMID 15194691)